MNXR197495: reaction in the MetaNetX namespace

Reaction: (E,E)-epoxyfarnesyl-5,7-dihydroxy-4,6-dimethylphthalide (MNXM1368232) + H(+) (MNXM1) = preandiloid A (MNXM1368236)
Mass and charge balanced.
Compounds:
- (E,E)-epoxyfarnesyl-5,7-dihydroxy-4,6-dimethylphthalide (MNXM1368232; chebi:232431), C25H33O5, charge -1, SMILES CC1=C([O-])C2=C(COC2=O)[C@@](C)(C/C=C(\C)CC/C=C(\C)CC[C@@H]2OC2(C)C)C1=O
- H(+) (MNXM1; mnx:PROTON), H, charge 1, SMILES [H+]
- preandiloid A (MNXM1368236; chebi:232432), C25H34O5, charge 0, SMILES CC1=C2O[C@@]3(C)CC[C@H]4C(C)(C)[C@@H](O)CC[C@]4(C)[C@@H]3C[C@]2(C)C2=C(C(=O)OC2)C1=O
EC numbers: 5.4.99

The same reaction in each source database:
- MetaCyc RXN-16083: epoxyfarnesyl-5,7-dihydroxy-4,6-dimethylphthalide => preandiloid A
- Rhea 82623: (E,E)-epoxyfarnesyl-5,7-dihydroxy-4,6-dimethylphthalide + H(+) = preandiloid A
